Subunit: GJB1
Organism: Homo sapiens

Complexes listed under this subunit:
GJB1 x12 [PDB; PDB:7zxm, PDB:8qjf, PDB:8qjh, PDB:8qk6, PDB:8qki, PDB:7zxt, PDB:7zxp, PDB:7zxo]